Pathway figure: Graphical representation of the IL-4/IL-13 signaling pathway, including the genes described in Table 1
Paper: Interleukin-4 and -13 Gene Expression Profiles in Immune-Related Bullous Pemphigoid Indicate Efficacy of IL-4/IL-13 Inhibitors. Lisa Arnold, et al. Cancers (Basel). 2025 Jun;17(11). PMC12153709, F7
Possible Homo sapiens genes, matched automatically to the figure's text: IL13RA1, IL13RA2, STAT3, STAT6, CCL26, JAK3, JAK1, TYK2

Caption: Graphical representation of the IL-4/IL-13 signaling pathway, including the genes described in Table 1. IL-4 and IL-13 bind to their respective receptors, leading to the activation of the JAK3/JAK1/TYK2 signaling cascade and subsequent activation of STAT3/6. STAT6 then binds to the promoter region of CCL26, resulting in its increased transcription. An alternative signaling pathway involves the signaling molecules ERK1/2 (MAPK3/1), which contribute to cell growth, cytokine production, and tissue remodeling. Information on pathway components was obtained from the Reactome database (created using https://BioRender.com)
